# fosinoprilat
Type: chemical
Organism: Homo sapiens
Identifier: CHEBI:116962

Targets:
1. fosinoprilat (chemical) down-regulates the activity of ACE by chemical inhibition. PMID 9187274